MNXR120198: UDP-N-acetylglucosamine--dolichyl-phosphate N-acetylglucosaminyltransferase

Reaction: UDP (MNXM1102128) + an archaeal dolichyl N-acetyl-alpha-D-glucosaminyl phosphate (MNXM729126) = UDP-N-acetyl-alpha-D-glucosamine (MNXM1104529) + an archeal dolichol phosphate (MNXM1106790)
Mass and charge balanced.
Compounds:
- UDP (MNXM1102128; chebi:58223), C9H11N2O12P2, charge -3, SMILES O=C1C=CN([C@@H]2O[C@H](COP(=O)([O-])OP(=O)([O-])[O-])[C@@H](O)[C@H]2O)C(=O)N1
- an archaeal dolichyl N-acetyl-alpha-D-glucosaminyl phosphate (MNXM729126; metacycM:Archeal-Dil-GlcNAc-P), C63H107NO9P, charge -1, SMILES CC(=O)N[C@H]1[C@@H](OP(=O)([O-])OCCC(C)CC/C=C(/C)CC/C=C(/C)CC/C=C(/C)CC/C=C(/C)CC/C=C(/C)CC/C=C(/C)CC/C=C(/C)CC/C=C(\C)CC/C=C(\C)CCCC(C)C)O[C@H](CO)[C@@H](O)[C@@H]1O
- UDP-N-acetyl-alpha-D-glucosamine (MNXM1104529; chebi:57705), C17H25N3O17P2, charge -2, SMILES CC(=O)N[C@H]1[C@@H](OP(=O)([O-])OP(=O)([O-])OC[C@H]2O[C@@H](N3C=CC(=O)NC3=O)[C@H](O)[C@@H]2O)O[C@H](CO)[C@@H](O)[C@@H]1O
- an archeal dolichol phosphate (MNXM1106790; metacycM:Archeal-Dolichol-P), C55H93O4P, charge -2, SMILES C/C(=C/CC/C(C)=C\CC/C(C)=C\CC/C(C)=C\CCC(C)CCOP(=O)([O-])[O-])CC/C=C(/C)CC/C=C(/C)CC/C=C(/C)CC/C=C(\C)CC/C=C(\C)CCCC(C)C
EC numbers: 2.4.1.153 (UDP-N-acetylglucosamine--dolichyl-phosphate N-acetylglucosaminyltransferase)

The same reaction in each source database:
- MetaCyc RXN-16569: omega-saturated C55 dolichol phosphate + UDP-N-acetyl-alpha-D-glucosamine => N-acetyl-alpha-D-glucosaminyl-(C55 omega-saturated dolichyl phosphate) + UDP
- ModelSEED rxn47138: UDP-N-acetylglucosamine + H+ + omega-saturated C55 dolichol phosphate = UDP + N-acetyl-alpha-D-glucosaminyl-(C55 omega-saturated dolichyl phosphate)
